MNXR95718: Aldehyde dehydrogenase isobutyl alcohol NAD

Reaction: NADH (MNXM10) + H(+) (MNXM1) + 2-methylpropanal (MNXM5189) = isobutanol (MNXM5188) + NAD(+) (MNXM8)
Mass and charge balanced.
EC numbers: 1.1.1.1 (alcohol dehydrogenase); 1.1.1.2 (alcohol dehydrogenase (NADP(+)))

The same reaction in each source database:
- BiGG ALCD23xi (Aldehyde dehydrogenase isobutyl alcohol NAD): Nicotinamide adenine dinucleotide + Isobutyl alcohol C4H10O = H+ + Nicotinamide adenine dinucleotide - reduced + 2 methylpropanal C4H8O
- BiGG ALCD23xim (Aldehyde dehydrogenase isobutyl alcohol NAD mitochondrial): Isobutyl alcohol C4H10O + Nicotinamide adenine dinucleotide = 2 methylpropanal C4H8O + H+ + Nicotinamide adenine dinucleotide - reduced
- MetaCyc RXN-7657: isobutanol + NAD+ <=> H+ + isobutanal + NADH
- Rhea 64692: isobutanol + NAD(+) = 2-methylpropanal + NADH + H(+)
- SABIO-RK 9859: NAD+ + Isobutanol = NADH + H+ + 2-Methylpropanal
- ModelSEED rxn13224 (aldehyde dehydrogenase (isobutyl alcohol, NAD); ALCD23xi): NADH + H+ + 2-methylpropanal = NAD + Isobutyl alcohol
- ModelSEED rxn24352 (RXN-7657.c): NAD + Isobutyl alcohol = NADH + H+ + isobutanal
- ModelSEED rxn24353 (RXN-7657.m): NAD + Isobutyl alcohol = NADH + H+ + isobutanal
- ModelSEED rxn30343 (aldehyde dehydrogenase (isobutyl alcohol, NAD), mitochondrial; ALCD23xim; aldehyde dehydrogenase (isobutyl alcohol, NAD)): NADH + H+ + 2-methylpropanal = NAD + Isobutyl alcohol
- ModelSEED rxn38417 (RXN-7657.d): NADH + H+ + isobutanal = NAD + Isobutyl alcohol
- ModelSEED rxn38418 (RXN-7657.e): NADH + H+ + isobutanal = NAD + Isobutyl alcohol
- ModelSEED rxn38419 (RXN-7657.n): NADH + H+ + isobutanal = NAD + Isobutyl alcohol
